Reaction: tetracosanoyl-CoA (MNXM1104012) [side 1] = tetracosanoyl-CoA (MNXM1104012) [side 2]
Mass and charge balanced. Transport between compartments.

The same reaction in each source database:
- BiGG: Lignocericyl coenzyme A [peroxisome] = Lignocericyl coenzyme A [cytosol]
- BiGG: Tetracosanoyl CoA   n C240CoA  C45H78N7O17P3S [peroxisome] = Tetracosanoyl CoA   n C240CoA  C45H78N7O17P3S [cytosol]
- ModelSEED: Lignoceroyl-CoA [inside] = Lignoceroyl-CoA [outside]
- VMH: tetracosanoyl-CoA  (n-C24:0CoA) [cytosol] => tetracosanoyl-CoA  (n-C24:0CoA) [peroxisome]

Names: Fatty acid intracellular transport; fatty acid intracellular transport; TTCCOAtx

Source identifiers: BiGG LGNCCOAtx, BiGG TTCCOAtx, ModelSEED rxn13409, VMH LGNCCOAtx
MetaNetX MNXR188325
